9-methylthiononylhydroximoyl-cysteinylglycine (cpd23406) in ModelSEED biochemistry

formula C15H29N3O4S2, charge 0, mass 379.0; SMILES CSCCCCCCCC/C(=N/O)SC[C@H]([NH3+])C(=O)NCC(=O)[O-]; InChIKey XYOACNDOMQSCCR-JYRXDZGKSA-N

Synonyms: (E)-1-(L-cysteinylglycin-S-yl)-N-hydroxy-omega-(methylsulfanyl)nonan-1-imine; (Z)-1-(L-cysteinylglycin-S-yl)-N-hydroxy-omega-(methylsulfanyl)nonan-1-imine

MetaCyc CPD-12406

Formed in:
- H2O + 9-methylthiononylhydroximoyl-glutathione <=> L-Glutamate + 9-methylthiononylhydroximoyl-cysteinylglycine (rxn21824)
Consumed in:
- H2O + 9-methylthiononylhydroximoyl-cysteinylglycine <=> H+ + L-Serylglycine + 9-methylthiononylhydroximate (rxn21833)
- H2O + 9-methylthiononylhydroximoyl-cysteinylglycine <=> Glycine + S-9-methylthiononylhydroximoyl-L-cysteine (rxn47415)